# alpha-farnesene synthase
EC 4.2.3.46
Class: Lyases > Carbon-oxygen lyases > Acting on phosphates
Systematic name: (2E,6E)-farnesyl-diphosphate lyase [(3E,6E)-alpha-farnesene-forming]
Also called: (E,E)-alpha-farnesene synthase; AFS1; MdAFS1

Reaction:
  (2E,6E)-farnesyl diphosphate = (3E,6E)-alpha-farnesene + diphosphate

Reactions in KEGG:
  trans,trans-Farnesyl diphosphate <=> alpha-Farnesene + Diphosphate (R08696)

Substrates:
  (2E,6E)-farnesyl diphosphate

Products:
  (3E,6E)-alpha-farnesene; diphosphate

Pathways:
  Sesquiterpenoid and triterpenoid biosynthesis (map00909)
  Biosynthesis of secondary metabolites (map01110)

Orthologs:
  alpha-farnesene synthase (AFS1, K14173)

History:
  EC 4.2.3.46 created 2010

References:
  Pechous SW and Whitaker BD. Cloning and functional expression of an ( E, E)-alpha-farnesene synthase cDNA from peel tissue of apple fruit. Planta 219:84-94 (2004) PMID:14740213
  Green S et al. Defining the potassium binding region in an apple terpene synthase. J Biol Chem 284:8661-9 (2009) PMID:19181671
  Nieuwenhuizen NJ et al. Two terpene synthases are responsible for the major sesquiterpenes emitted from the flowers of kiwifruit (Actinidia deliciosa). J Exp Bot 60:3203-19 (2009) PMID:19516075
